A mathematical model (Severe acute respiratory syndrome coronavirus 2; Homo sapiens)

Compartments: Wuhan (size 1) NCIT:C16428, NCIT:C25632

Species
- Susceptible: initial 5.99976e+06; NCIT:C171133
- Infected: initial 60; NCIT:C171133. I as per the paper - 245 I used - 60
- Recovered: initial 0; NCIT:C171133
- Confirmed: initial 0; NCIT:C171133; NCIT:C15220

Reactions
1. Susceptible_to_Infected: Susceptible => Infected
   rate = Wuhan * Rate_Law_for_Susceptible_to_Infected(beta, Infected, Susceptible)
   NCIT:C128320, NCIT:C171133
2. Infected_to_Recovered: Infected => Recovered
   rate = Wuhan * mu * Infected
   NCIT:C25746, NCIT:C171133
3. Infected_to_Confirmed: Infected => Confirmed
   rate = Wuhan * rho * Infected
   NCIT:C171133, NCIT:C15220

Functions
- Rate_Law_for_Susceptible_to_Infected(beta, I, S) = beta * I * S

Parameters
beta = 2.09e-07; rho = 0.909; mu = 0.1

This is Roda2020 - SIR model of COVID-19 spread in Wuhan (BioModels BIOMD0000000957).

Organism: Severe acute respiratory syndrome coronavirus 2; Homo sapiens
Publication: PMID 32289100
Annotated as: DOID:0080600

=Since the COVID-19 outbreak in Wuhan City in December of 2019, numerous model predictions on the COVID-19 epidemics in Wuhan and other parts of China have been reported. These model predictions have shown a wide range of variations. In our study, we demonstrate that nonidentifiability in model calibrations using the confirmed-case data is the main reason for such wide variations. Using the Akaike Information Criterion (AIC) for model selection, we show that an SIR model performs much better than an SEIR model in representing the information contained in the confirmed-case data. This indicates that predictions using more complex models may not be more reliable compared to using a simpler model. We present our model predictions for the COVID-19 epidemic in Wuhan after the lockdown and quarantine of the city on January 23, 2020. We also report our results of modeling the impacts of the strict quarantine measures undertaken in the city after February 7 on the time course of the epidemic, and modeling the potential of a second outbreak after the return-to-work in the city.